A biochemical reaction

## Equation
2',3'-Cyclic UMP + H2O <=> 3'-UMP

## Compounds
  H2O (C00001, H2O)
  3'-UMP (C01368, C9H13N2O9P)
  2',3'-Cyclic UMP (C02355, C9H11N2O8P)

## Substrate-product pairs
  3'-UMP / 2',3'-Cyclic UMP (RC00296)

## Pathways
  Pyrimidine metabolism (map00240)
  Metabolic pathways (map01100)

Name of this reaction: 2',3'-cyclic UMP 3'-nucleotidohydrolase
KEGG reaction R03538

## Enzymes
  2',3'-cyclic-nucleotide 2'-phosphodiesterase (EC 3.1.4.16)

## Orthologs
  2',3'-cyclic-nucleotide 2'-phosphodiesterase / 3'-nucleotidase (cpdB, K01119): E. coli cpdB
  2',3'-cyclic-nucleotide 2'-phosphodiesterase / 3'-nucleotidase / 5'-nucleotidase (yfkN, K08693)
  2',3'-cyclic-nucleotide 2'-phosphodiesterase (ymdB, K09769)
  2',3'-cyclic-nucleotide 2'-phosphodiesterase / phosphoenolpyruvate phosphatase (K24670)

## Cross-references
  RHEA: 27881
